iolA to iolJ operon
Bacillus subtilis 168, SubtiWiki

Genes in order:
1. iolA (BSU_39760): methylmalonate-semialdehyde dehydrogenase (acylating)
2. iolB (BSU_39750): formation of 2-deoxy-5-keto-gluconic acid (4th reaction)
3. iolC (BSU_39740): formation of 2-deoxy-5-keto-gluconic acid-6-phosphate (5th reaction)
4. iolD (BSU_39730): 3D-(3,5/4)-trihydroxycyclohexane-1,2-dione hydrolase
5. iolE (BSU_39720): 2-keto-myo-inositol dehydratase, dehydration of 2-keto-myo-inositol (2nd reaction)
6. iolF (BSU_39710): D-chiro-inositol transport protein
7. iolG (BSU_39700): inositol 2-dehydrogenase
8. iolH (BSU_39690): unknown
9. iolI (BSU_39680): inosose isomerase, converts 2KMI to 1-keto-D-chiro-inositol
10. iolJ (BSU_39670): 2-deoxy-5-keto-gluconic acid-6-phosphate aldolase, formation of dihydroxyacetone phosphate and malonic semialdehyde (6th reaction)

Repressed by: ccpA, iolR
Sigma factor: sigA
